MNXR95454: Adenylate kinase (d form)

Reaction: dATP (MNXM286) + dAMP (MNXM432) = 2 dADP (MNXM735047)
Mass and charge balanced.
Compounds:
- dATP (MNXM286; chebi:61404), C10H12N5O12P3, charge -4, SMILES NC1=NC=NC2=C1N=CN2[C@H]1C[C@H](O)[C@@H](COP(=O)([O-])OP(=O)([O-])OP(=O)([O-])[O-])O1
- dAMP (MNXM432; chebi:58245), C10H12N5O6P, charge -2, SMILES NC1=NC=NC2=C1N=CN2[C@H]1C[C@H](O)[C@@H](COP(=O)([O-])[O-])O1
- dADP (MNXM735047; chebi:57667), C10H12N5O9P2, charge -3, SMILES NC1=NC=NC2=C1N=CN2[C@H]1C[C@H](O)[C@@H](COP(=O)([O-])OP(=O)([O-])[O-])O1

The same reaction in each source database:
- BiGG ADKd (Adenylate kinase (d form)): 2 DADP C10H12N5O9P2 = DAMP C10H12N5O6P + DATP C10H12N5O12P3
- Rhea 78311: dAMP + dATP = 2 dADP
- ModelSEED rxn10427 (adenylate kinase (d form); ADKd): H+ + dATP + dAMP = 2 dADP
- VMH ADKd: dAMP(2-) + dATP => 2 dADP
